Pathway: L-proline biosynthesis
Organism: Streptococcus pneumoniae (strain Hungary19A-6)

Class: Amino-acid biosynthesis

Sub-pathway: L-glutamate 5-semialdehyde from L-glutamate
Step 1 of 2: Glutamate 5-kinase, gene proB (SPH_1040), UniProt B1IB99, EC 2.7.2.11
  L-glutamate + ATP = L-glutamyl 5-phosphate + ADP [RHEA:14877]
  Location: Cytoplasm
  Function: Catalyzes the transfer of a phosphate group to glutamate to form L-glutamate 5-phosphate.
  Evidence for the pathway: by sequence model
Step 2 of 2: Gamma-glutamyl phosphate reductase, gene proA (SPH_1041), UniProt B1IBA0, EC 1.2.1.41
  L-glutamate 5-semialdehyde + phosphate + NADP(+) = L-glutamyl 5-phosphate + NADPH + H(+) [RHEA:19541]
  Location: Cytoplasm
  Evidence for the pathway: by sequence model
